Regulator: MCU_MICU1_variant
Type: complex
Organism: Homo sapiens
Identifier: SIGNOR-C500
Members: MCU, MICU1, SMDT1

Targets:
1. MCU_MICU1_variant (complex) up-regulates the quantity of calcium(2+) (small molecule) by relocalization. PMID 32315830